An enzyme

## Reaction
UDP-glucose + 7,8-dihydroxycoumarin = UDP + daphnin

## Reactions in KEGG
UDP-glucose + 7,8-Dihydroxycoumarin <=> UDP + Daphnin (R03548)

## Substrates
UDP-glucose; 7,8-dihydroxycoumarin

## Products
UDP; daphnin

The enzyme described above: o-dihydroxycoumarin 7-O-glucosyltransferase
EC 2.4.1.104
Class: Transferases > Glycosyltransferases > Hexosyltransferases
Systematic name: UDP-glucose:7,8-dihydroxycoumarin 7-O-beta-D-glucosyltransferase
Also called: uridine diphosphoglucose-o-dihydroxycoumarin 7-O-glucosyltransferase; UDP-glucose:o-dihydroxycoumarin glucosyltransferase

## Comment
Converts the aglycone daphetin into daphnin and, more slowly, esculetin into cichoriin, umbelliferone into skimmin, hydrangetin into hydrangin and scopoletin into scopolin.

## History
EC 2.4.1.104 created 1983

## References
Ibrahim RK and Boulay B. Purification and some properties of UDP-glucose:o-hydroxycoumarin 7-O-glucosyltransferase from tobacco cell cultures. Plant Sci Lett 18:177-184 (1980)
